Reaction pattern (SMIRKS) and its reactant and product patterns
[H][C:1]([H:18])([H:19])[c:4]1[c:12]([H])[c:13]([H])[c:14]([H])[c:15](-[#6,#8,#9:17])[c:16]([H])1
[H:19][C:1]([H:18])([#6](-[#6]-[#6](-[#8-])=O)-[#6](-[#8-])=O)[c:4]1[c:12]([H])[c:13]([H])[c:14]([H])[c:15](-[#6,#8,#9:17])[c:16]([H])1

Rule Aromatic methyl derivative + fumarate > Aromatic methylsuccinate derivative: [H][C:1]([H:18])([H:19])[c:4]1[c:12]([H])[c:13]([H])[c:14]([H])[c:15](-[#6,#8,#9:17])[c:16]([H])1>>[H:19][C:1]([H:18])([#6](-[#6]-[#6](-[#8-])=O)-[#6](-[#8-])=O)[c:4]1[c:12]([H])[c:13]([H])[c:14]([H])[c:15](-[#6,#8,#9:17])[c:16]([H])1